Organism: Homo sapiens
Source: CORUM
Cell line: COS-7 cells
Purification: coimmunoprecipitation
Reference: PMID 12039962

Subunits (2):
- PRPF6 (pre-mRNA processing factor 6): Pre-mRNA-processing factor 6
- NR3C1 (nuclear receptor subfamily 3 group C member 1): Glucocorticoid receptor

Complex: NR3C1-PRPF6 complex
With respect to protein complex formation, no significant difference was observed between the incubation with or without dexamethasone.
Synonyms: NR3C1-PRP6P complex; GR-ANT-1 complex
Functions: nucleus; positive regulation of DNA-templated transcription; cellular response to glucocorticoid stimulus
Drugs: Using luciferase reporter gene experiments in ALVA-41 human prostatic cancer cells or COS-7 cells, it was shown that dexamethasone the increases transactivation activity of the NR3C1-PRPF6 complex (PMID: 12039962).
